Pathway: N-acetylmuramate degradation
Organism: Actinobacillus pleuropneumoniae serotype 7 (strain AP76)

Class: Amino-sugar metabolism

Member: N-acetylmuramic acid 6-phosphate etherase, gene murQ (APP7_1597), UniProt B3GYL8, EC 4.2.1.126
  N-acetyl-D-muramate 6-phosphate + H2O = N-acetyl-D-glucosamine 6-phosphate + (R)-lactate [RHEA:26410]
  Function: Specifically catalyzes the cleavage of the D-lactyl ether substituent of MurNAc 6-phosphate, producing GlcNAc 6-phosphate and D-lactate. Together with AnmK, is also required for the utilization of anhydro-N-acetylmuramic acid (anhMurNAc) either imported from the medium or derived from its own cell wall murein, and thus plays a role in cell wall recycling.
  Evidence for the pathway: by sequence model
